Selenocysteinyl-tRNA(Sec) biosynthesis in Mycoplasma capricolum subsp. capricolum (strain California kid / ATCC 27343 / NCTC 10154)

Class: Aminoacyl-tRNA biosynthesis

Sub-pathway: L-seryl-tRNA(Sec) from L-serine and tRNA(Sec)
Step 1 of 1: Serine--tRNA ligase, gene serS (MCAP_0839), UniProt Q2SR32, EC 6.1.1.11
  tRNA(Ser) + L-serine + ATP = L-seryl-tRNA(Ser) + AMP + diphosphate + H(+) [RHEA:12292]
  tRNA(Sec) + L-serine + ATP = L-seryl-tRNA(Sec) + AMP + diphosphate + H(+) [RHEA:42580]
  Location: Cytoplasm
  Function: Catalyzes the attachment of serine to tRNA(Ser). Is also able to aminoacylate tRNA(Sec) with serine, to form the misacylated tRNA L-seryl-tRNA(Sec), which will be further converted into selenocysteinyl-tRNA(Sec).
  Evidence for the pathway: by sequence model
